jinfukang (part 8 of 14)
Homo sapiens, Comparative Toxicogenomics Database, MeSH C544151

- [Cisplatin co-treated with jinfukang] results in decreased expression of LINC00304 mRNA (PMID 27392435)
- [Cisplatin co-treated with jinfukang] results in decreased expression of LINC00312 mRNA (PMID 27392435)
- [Cisplatin co-treated with jinfukang] results in increased expression of LINC00313 mRNA (PMID 27392435)
- [Cisplatin co-treated with jinfukang] results in increased expression of LINC00324 mRNA (PMID 27392435)
- [Cisplatin co-treated with jinfukang] results in decreased expression of LINC00473 mRNA (PMID 27392435)
- [Cisplatin co-treated with jinfukang] results in increased expression of LINC00482 mRNA (PMID 27392435)
- [Cisplatin co-treated with jinfukang] results in increased expression of LINC00511 mRNA (PMID 27392435)
- [Cisplatin co-treated with jinfukang] results in decreased expression of LINC00602 mRNA (PMID 27392435)
- [Cisplatin co-treated with jinfukang] results in decreased expression of LINC00622 mRNA (PMID 27392435)
- [Cisplatin co-treated with jinfukang] results in decreased expression of LINC00641 mRNA (PMID 27392435)
- [Cisplatin co-treated with jinfukang] results in increased expression of LINC00663 mRNA (PMID 27392435)
- [Cisplatin co-treated with jinfukang] results in increased expression of LINC00858 mRNA (PMID 27392435)
- [Cisplatin co-treated with jinfukang] results in decreased expression of LINC00862 mRNA (PMID 27392435)
- [Cisplatin co-treated with jinfukang] results in decreased expression of LINC00869 mRNA (PMID 27392435)
- [Cisplatin co-treated with jinfukang] results in decreased expression of LINC00941 mRNA (PMID 27392435)
- [Cisplatin co-treated with jinfukang] results in decreased expression of LINC00964 mRNA (PMID 27392435)
- [Cisplatin co-treated with jinfukang] results in increased expression of LINC01003 mRNA (PMID 27392435)
- [Cisplatin co-treated with jinfukang] results in increased expression of LINC01011 mRNA (PMID 27392435)
- [Cisplatin co-treated with jinfukang] results in increased expression of LINC01089 mRNA (PMID 27392435)
- [Cisplatin co-treated with jinfukang] results in decreased expression of LINC01094 mRNA (PMID 27392435)
- [Cisplatin co-treated with jinfukang] results in increased expression of LINC01133 mRNA (PMID 27392435)
- [Cisplatin co-treated with jinfukang] results in increased expression of LINC01164 mRNA (PMID 27392435)
- [Cisplatin co-treated with jinfukang] results in decreased expression of LINC01239 mRNA (PMID 27392435)
- [Cisplatin co-treated with jinfukang] results in increased expression of LINC01270 mRNA (PMID 27392435)
- [Cisplatin co-treated with jinfukang] results in decreased expression of LINC01341 mRNA (PMID 27392435)
- [Cisplatin co-treated with jinfukang] results in increased expression of LINC01588 mRNA (PMID 27392435)
- [Cisplatin co-treated with jinfukang] results in decreased expression of LINC02693 mRNA (PMID 27392435)
- [Cisplatin co-treated with jinfukang] results in decreased expression of LINC02901 mRNA (PMID 27392435)
- [Cisplatin co-treated with jinfukang] results in decreased expression of LINC-PINT mRNA (PMID 27392435)
- [Cisplatin co-treated with jinfukang] results in increased expression of LIPA mRNA (PMID 27392435)
- [Cisplatin co-treated with jinfukang] results in increased expression of LIPE mRNA (PMID 27392435)
- [Cisplatin co-treated with jinfukang] results in increased expression of LIPT2 mRNA (PMID 27392435)
- [Cisplatin co-treated with jinfukang] results in increased expression of LKAAEAR1 mRNA (PMID 27392435)
- [Cisplatin co-treated with jinfukang] results in increased expression of LLGL1 mRNA (PMID 27392435)
- [Cisplatin co-treated with jinfukang] results in decreased expression of LMAN2L mRNA (PMID 27392435)
- [Cisplatin co-treated with jinfukang] results in decreased expression of LMCD1 mRNA (PMID 27392435)
- [Cisplatin co-treated with jinfukang] results in increased expression of LMNTD2 mRNA (PMID 27392435)
- Cisplatin promotes the reaction [jinfukang results in decreased expression of LMO1 mRNA] (PMID 27392435)
- jinfukang promotes the reaction [Cisplatin results in decreased expression of LMO1 mRNA] (PMID 27392435)
- [Cisplatin co-treated with jinfukang] results in increased expression of LMO7 mRNA (PMID 27392435)
- [Cisplatin co-treated with jinfukang] results in decreased expression of LMOD1 mRNA (PMID 27392435)
- [Cisplatin co-treated with jinfukang] results in increased expression of LMTK3 mRNA (PMID 27392435)
- [Cisplatin co-treated with jinfukang] results in decreased expression of LONRF2 mRNA (PMID 27392435)
- [Cisplatin co-treated with jinfukang] results in decreased expression of LONRF3 mRNA (PMID 27392435)
- [Cisplatin co-treated with jinfukang] results in increased expression of LPCAT3 mRNA (PMID 27392435)
- [Cisplatin co-treated with jinfukang] results in increased expression of LPCAT4 mRNA (PMID 27392435)
- [Cisplatin co-treated with jinfukang] results in increased expression of LPIN3 mRNA (PMID 27392435)
- [Cisplatin co-treated with jinfukang] results in decreased expression of LPP mRNA (PMID 27392435)
- [Cisplatin co-treated with jinfukang] results in increased expression of LRATD2 mRNA (PMID 27392435)
- [Cisplatin co-treated with jinfukang] results in decreased expression of LRBA mRNA (PMID 27392435)
- [Cisplatin co-treated with jinfukang] results in decreased expression of LRCH1 mRNA (PMID 27392435)
- [Cisplatin co-treated with jinfukang] results in increased expression of LRFN1 mRNA (PMID 27392435)
- [Cisplatin co-treated with jinfukang] results in decreased expression of LRGUK mRNA (PMID 27392435)
- [Cisplatin co-treated with jinfukang] results in decreased expression of LRIG1 mRNA (PMID 27392435)
- [Cisplatin co-treated with jinfukang] results in increased expression of LRP1 mRNA (PMID 27392435)
- [Cisplatin co-treated with jinfukang] results in increased expression of LRP10 mRNA (PMID 27392435)
- [Cisplatin co-treated with jinfukang] results in increased expression of LRP4 mRNA (PMID 27392435)
- [Cisplatin co-treated with jinfukang] results in increased expression of LRP8 mRNA (PMID 27392435)
- [Cisplatin co-treated with jinfukang] results in increased expression of LRRC20 mRNA (PMID 27392435)
- [Cisplatin co-treated with jinfukang] results in increased expression of LRRC28 mRNA (PMID 27392435)
- [Cisplatin co-treated with jinfukang] results in increased expression of LRRC45 mRNA (PMID 27392435)
- [Cisplatin co-treated with jinfukang] results in decreased expression of LRRC59 mRNA (PMID 27392435)
- [Cisplatin co-treated with jinfukang] results in decreased expression of LRRC66 mRNA (PMID 27392435)
- [Cisplatin co-treated with jinfukang] results in decreased expression of LRRC75A mRNA (PMID 27392435)
- [Cisplatin co-treated with jinfukang] results in increased expression of LRRC75B mRNA (PMID 27392435)
- [Cisplatin co-treated with jinfukang] results in decreased expression of LRRC8C mRNA (PMID 27392435)
- [Cisplatin co-treated with jinfukang] results in decreased expression of LRRIQ1 mRNA (PMID 27392435)
- [Cisplatin co-treated with jinfukang] results in decreased expression of LRRK2 mRNA (PMID 27392435)
- [Cisplatin co-treated with jinfukang] results in decreased expression of LSG1 mRNA (PMID 27392435)
- [Cisplatin co-treated with jinfukang] results in decreased expression of LSM11 mRNA (PMID 27392435)
- [Cisplatin co-treated with jinfukang] results in decreased expression of LSM6 mRNA (PMID 27392435)
- [Cisplatin co-treated with jinfukang] results in decreased expression of LSMEM1 mRNA (PMID 27392435)
- [Cisplatin co-treated with jinfukang] results in increased expression of LSP1 mRNA (PMID 27392435)
- [Cisplatin co-treated with jinfukang] results in increased expression of LSS mRNA (PMID 27392435)
- [Cisplatin co-treated with jinfukang] results in decreased expression of LTA mRNA (PMID 27392435)
- [Cisplatin co-treated with jinfukang] results in increased expression of LTA4H mRNA (PMID 27392435)
- [Cisplatin co-treated with jinfukang] results in decreased expression of LTBP1 mRNA (PMID 27392435)
- Cisplatin promotes the reaction [jinfukang results in increased expression of LTBR mRNA] (PMID 27392435)
- jinfukang promotes the reaction [Cisplatin results in increased expression of LTBR mRNA] (PMID 27392435)
- [Cisplatin co-treated with jinfukang] results in decreased expression of LTN1 mRNA (PMID 27392435)
- [Cisplatin co-treated with jinfukang] results in increased expression of LY6E mRNA (PMID 27392435)
- [Cisplatin co-treated with jinfukang] results in decreased expression of LY6G5C mRNA (PMID 27392435)
- [Cisplatin co-treated with jinfukang] results in decreased expression of LY6G6C mRNA (PMID 27392435)
- [Cisplatin co-treated with jinfukang] results in increased expression of LYNX1 mRNA (PMID 27392435)
- [Cisplatin co-treated with jinfukang] results in decreased expression of LYPD1 mRNA (PMID 27392435)
- [Cisplatin co-treated with jinfukang] results in increased expression of LYPLA2 mRNA (PMID 27392435)
- [Cisplatin co-treated with jinfukang] results in increased expression of LYRM9 mRNA (PMID 27392435)
- [Cisplatin co-treated with jinfukang] results in increased expression of LYSMD2 mRNA (PMID 27392435)
- [Cisplatin co-treated with jinfukang] results in increased expression of LYSMD4 mRNA (PMID 27392435)
- [Cisplatin co-treated with jinfukang] results in decreased expression of LYST mRNA (PMID 27392435)
- [Cisplatin co-treated with jinfukang] results in increased expression of LZTS2 mRNA (PMID 27392435)
- [Cisplatin co-treated with jinfukang] results in increased expression of LZTS3 mRNA (PMID 27392435)
- [Cisplatin co-treated with jinfukang] results in increased expression of MACF1 mRNA (PMID 27392435)
- [Cisplatin co-treated with jinfukang] results in increased expression of MACROD1 mRNA (PMID 27392435)
- [Cisplatin co-treated with jinfukang] results in increased expression of MAFA mRNA (PMID 27392435)
- [Cisplatin co-treated with jinfukang] results in increased expression of MAFB mRNA (PMID 27392435)
- [Cisplatin co-treated with jinfukang] results in decreased expression of MAFF mRNA (PMID 27392435)
- [Cisplatin co-treated with jinfukang] results in decreased expression of MAFK mRNA (PMID 27392435)
- [Cisplatin co-treated with jinfukang] results in increased expression of MAGEB6 mRNA (PMID 27392435)
- Cisplatin promotes the reaction [jinfukang results in increased expression of MAGED1 mRNA] (PMID 27392435)
- jinfukang promotes the reaction [Cisplatin results in increased expression of MAGED1 mRNA] (PMID 27392435)
- [Cisplatin co-treated with jinfukang] results in increased expression of MAGED2 mRNA (PMID 27392435)
- [Cisplatin co-treated with jinfukang] results in increased expression of MAGEE1 mRNA (PMID 27392435)
- Cisplatin promotes the reaction [jinfukang results in increased expression of MAGEH1 mRNA] (PMID 27392435)
- jinfukang promotes the reaction [Cisplatin results in increased expression of MAGEH1 mRNA] (PMID 27392435)
- [Cisplatin co-treated with jinfukang] results in decreased expression of MAGI1 mRNA (PMID 27392435)
- [Cisplatin co-treated with jinfukang] results in decreased expression of MAGI3 mRNA (PMID 27392435)
- [Cisplatin co-treated with jinfukang] results in decreased expression of MAML2 mRNA (PMID 27392435)
- [Cisplatin co-treated with jinfukang] results in decreased expression of MAMLD1 mRNA (PMID 27392435)
- [Cisplatin co-treated with jinfukang] results in increased expression of MAMSTR mRNA (PMID 27392435)
- [Cisplatin co-treated with jinfukang] results in increased expression of MAN1B1 mRNA (PMID 27392435)
- [Cisplatin co-treated with jinfukang] results in decreased expression of MAN2A1 mRNA (PMID 27392435)
- [Cisplatin co-treated with jinfukang] results in increased expression of MAN2B1 mRNA (PMID 27392435)
- [Cisplatin co-treated with jinfukang] results in increased expression of MANCR mRNA (PMID 27392435)
- [Cisplatin co-treated with jinfukang] results in increased expression of MANSC1 mRNA (PMID 27392435)
- [Cisplatin co-treated with jinfukang] results in increased expression of MAOA mRNA (PMID 27392435)
- [Cisplatin co-treated with jinfukang] results in decreased expression of MAP1LC3B2 mRNA (PMID 27392435)
- [Cisplatin co-treated with jinfukang] results in decreased expression of MAP2K3 mRNA (PMID 27392435)
- Cisplatin promotes the reaction [jinfukang results in increased expression of MAP2K6 mRNA] (PMID 27392435)
- jinfukang promotes the reaction [Cisplatin results in increased expression of MAP2K6 mRNA] (PMID 27392435)
- [Cisplatin co-treated with jinfukang] results in increased expression of MAP3K12 mRNA (PMID 27392435)
- [Cisplatin co-treated with jinfukang] results in decreased expression of MAP3K14 mRNA (PMID 27392435)
- [Cisplatin co-treated with jinfukang] results in increased expression of MAP3K14-AS1 mRNA (PMID 27392435)
- [Cisplatin co-treated with jinfukang] results in decreased expression of MAP3K2 mRNA (PMID 27392435)
- Cisplatin promotes the reaction [jinfukang results in decreased expression of MAP3K20 mRNA] (PMID 27392435)
- jinfukang promotes the reaction [Cisplatin results in decreased expression of MAP3K20 mRNA] (PMID 27392435)
- [Cisplatin co-treated with jinfukang] results in decreased expression of MAP3K5 mRNA (PMID 27392435)
- [Cisplatin co-treated with jinfukang] results in increased expression of MAP3K6 mRNA (PMID 27392435)
- [Cisplatin co-treated with jinfukang] results in increased expression of MAP3K8 mRNA (PMID 27392435)
- [Cisplatin co-treated with jinfukang] results in increased expression of MAP4K1 mRNA (PMID 27392435)
- [Cisplatin co-treated with jinfukang] results in increased expression of MAP4K2 mRNA (PMID 27392435)
- [Cisplatin co-treated with jinfukang] results in increased expression of MAP6D1 mRNA (PMID 27392435)
- [Cisplatin co-treated with jinfukang] results in decreased expression of MAP7 mRNA (PMID 27392435)
- [Cisplatin co-treated with jinfukang] results in increased expression of MAP7D2 mRNA (PMID 27392435)
- [Cisplatin co-treated with jinfukang] results in decreased expression of MAP7D3 mRNA (PMID 27392435)
- [Cisplatin co-treated with jinfukang] results in increased expression of MAPDA mRNA (PMID 27392435)
- [Cisplatin co-treated with jinfukang] results in increased expression of MAPK11 mRNA (PMID 27392435)
- [Cisplatin co-treated with jinfukang] results in increased expression of MAPK12 mRNA (PMID 27392435)
- [Cisplatin co-treated with jinfukang] results in decreased expression of MAPK1IP1L mRNA (PMID 27392435)
- [Cisplatin co-treated with jinfukang] results in decreased expression of MAPK8IP1 mRNA (PMID 27392435)
- [Cisplatin co-treated with jinfukang] results in increased expression of MAPKAPK3 mRNA (PMID 27392435)
- [Cisplatin co-treated with jinfukang] results in increased expression of MAPKBP1 mRNA (PMID 27392435)
- [Cisplatin co-treated with jinfukang] results in increased expression of MARCHF1 mRNA (PMID 27392435)
- [Cisplatin co-treated with jinfukang] results in increased expression of MARCHF2 mRNA (PMID 27392435)
- [Cisplatin co-treated with jinfukang] results in decreased expression of MARCHF4 mRNA (PMID 27392435)
- [Cisplatin co-treated with jinfukang] results in increased expression of MARCHF8 mRNA (PMID 27392435)
- [Cisplatin co-treated with jinfukang] results in increased expression of MARCO mRNA (PMID 27392435)
- [Cisplatin co-treated with jinfukang] results in decreased expression of MARK1 mRNA (PMID 27392435)
- [Cisplatin co-treated with jinfukang] results in increased expression of MARVELD1 mRNA (PMID 27392435)
- [Cisplatin co-treated with jinfukang] results in increased expression of MAST3 mRNA (PMID 27392435)
- [Cisplatin co-treated with jinfukang] results in increased expression of MAST4 mRNA (PMID 27392435)
- [Cisplatin co-treated with jinfukang] results in increased expression of MAT2A mRNA (PMID 27392435)
- [Cisplatin co-treated with jinfukang] results in decreased expression of MATCAP2 mRNA (PMID 27392435)
- [Cisplatin co-treated with jinfukang] results in decreased expression of MB21D2 mRNA (PMID 27392435)
- [Cisplatin co-treated with jinfukang] results in decreased expression of MBD5 mRNA (PMID 27392435)
- [Cisplatin co-treated with jinfukang] results in decreased expression of MCAM mRNA (PMID 27392435)
- [Cisplatin co-treated with jinfukang] results in increased expression of MCOLN1 mRNA (PMID 27392435)
- [Cisplatin co-treated with jinfukang] results in decreased expression of MCTP1 mRNA (PMID 27392435)
- [Cisplatin co-treated with jinfukang] results in decreased expression of MCTS2 mRNA (PMID 27392435)
- [Cisplatin co-treated with jinfukang] results in increased expression of MDFIC mRNA (PMID 27392435)
- [Cisplatin co-treated with jinfukang] results in increased expression of MDH1B mRNA (PMID 27392435)
- [Cisplatin co-treated with jinfukang] results in increased expression of MDK mRNA (PMID 27392435)
- [Cisplatin co-treated with jinfukang] results in increased expression of MDP1 mRNA (PMID 27392435)
- [Cisplatin co-treated with jinfukang] results in decreased expression of ME3 mRNA (PMID 27392435)
- [Cisplatin co-treated with jinfukang] results in decreased expression of MED10 mRNA (PMID 27392435)
- [Cisplatin co-treated with jinfukang] results in decreased expression of MED12L mRNA (PMID 27392435)
- [Cisplatin co-treated with jinfukang] results in decreased expression of MED15 mRNA (PMID 27392435)
- [Cisplatin co-treated with jinfukang] results in increased expression of MED22 mRNA (PMID 27392435)
- [Cisplatin co-treated with jinfukang] results in decreased expression of MED27 mRNA (PMID 27392435)
- [Cisplatin co-treated with jinfukang] results in decreased expression of MED30 mRNA (PMID 27392435)
- [Cisplatin co-treated with jinfukang] results in increased expression of MEGF6 mRNA (PMID 27392435)
- [Cisplatin co-treated with jinfukang] results in increased expression of MEIOC mRNA (PMID 27392435)
- [Cisplatin co-treated with jinfukang] results in decreased expression of MEIS1 mRNA (PMID 27392435)
- [Cisplatin co-treated with jinfukang] results in increased expression of MERTK mRNA (PMID 27392435)
- [Cisplatin co-treated with jinfukang] results in increased expression of MESP1 mRNA (PMID 27392435)
- [Cisplatin co-treated with jinfukang] results in decreased expression of METTL16 mRNA (PMID 27392435)
- [Cisplatin co-treated with jinfukang] results in increased expression of METTL26 mRNA (PMID 27392435)
- [Cisplatin co-treated with jinfukang] results in increased expression of METTL27 mRNA (PMID 27392435)
- [Cisplatin co-treated with jinfukang] results in increased expression of METTL8 mRNA (PMID 27392435)
- [Cisplatin co-treated with jinfukang] results in decreased expression of MFAP4 mRNA (PMID 27392435)
- [Cisplatin co-treated with jinfukang] results in decreased expression of MGAM mRNA (PMID 27392435)
- [Cisplatin co-treated with jinfukang] results in increased expression of MGST2 mRNA (PMID 27392435)
- [Cisplatin co-treated with jinfukang] results in increased expression of MIB2 mRNA (PMID 27392435)
- [Cisplatin co-treated with jinfukang] results in decreased expression of MICAL2 mRNA (PMID 27392435)
- [Cisplatin co-treated with jinfukang] results in increased expression of MICALL1 mRNA (PMID 27392435)
- [Cisplatin co-treated with jinfukang] results in decreased expression of MID1 mRNA (PMID 27392435)
- [Cisplatin co-treated with jinfukang] results in decreased expression of MIDEAS mRNA (PMID 27392435)
- [Cisplatin co-treated with jinfukang] results in increased expression of MIEF2 mRNA (PMID 27392435)
- [Cisplatin co-treated with jinfukang] results in increased expression of MIEN1 mRNA (PMID 27392435)
- [Cisplatin co-treated with jinfukang] results in increased expression of MIIP mRNA (PMID 27392435)
- [Cisplatin co-treated with jinfukang] results in increased expression of MINDY1 mRNA (PMID 27392435)
- [Cisplatin co-treated with jinfukang] results in increased expression of MINK1 mRNA (PMID 27392435)
- [Cisplatin co-treated with jinfukang] results in decreased expression of MIPOL1 mRNA (PMID 27392435)
- [Cisplatin co-treated with jinfukang] results in decreased expression of MIR100HG mRNA (PMID 27392435)
- [Cisplatin co-treated with jinfukang] results in decreased expression of MIR1204 mRNA (PMID 27392435)
- [Cisplatin co-treated with jinfukang] results in decreased expression of MIR1260B mRNA (PMID 27392435)
- [Cisplatin co-treated with jinfukang] results in increased expression of MIR1282 mRNA (PMID 27392435)
- [Cisplatin co-treated with jinfukang] results in decreased expression of MIR1287 mRNA (PMID 27392435)
- [Cisplatin co-treated with jinfukang] results in decreased expression of MIR137HG mRNA (PMID 27392435)
- [Cisplatin co-treated with jinfukang] results in decreased expression of MIR17HG mRNA (PMID 27392435)
- [Cisplatin co-treated with jinfukang] results in decreased expression of MIR181A1HG mRNA (PMID 27392435)
- [Cisplatin co-treated with jinfukang] results in decreased expression of MIR181A2HG mRNA (PMID 27392435)
- [Cisplatin co-treated with jinfukang] results in decreased expression of MIR22HG mRNA (PMID 27392435)
- [Cisplatin co-treated with jinfukang] results in increased expression of MIR25 mRNA (PMID 27392435)
- [Cisplatin co-treated with jinfukang] results in decreased expression of MIR3936 mRNA (PMID 27392435)
- [Cisplatin co-treated with jinfukang] results in increased expression of MIR4273 mRNA (PMID 27392435)
- [Cisplatin co-treated with jinfukang] results in decreased expression of MIR4321 mRNA (PMID 27392435)
- [Cisplatin co-treated with jinfukang] results in decreased expression of MIR4435-2HG mRNA (PMID 27392435)
- [Cisplatin co-treated with jinfukang] results in increased expression of MIR4458HG mRNA (PMID 27392435)
- [Cisplatin co-treated with jinfukang] results in decreased expression of MIR4492 mRNA (PMID 27392435)
- [Cisplatin co-treated with jinfukang] results in increased expression of MIR4664 mRNA (PMID 27392435)
- [Cisplatin co-treated with jinfukang] results in decreased expression of MIR503HG mRNA (PMID 27392435)
- [Cisplatin co-treated with jinfukang] results in decreased expression of MIR637 mRNA (PMID 27392435)
- [Cisplatin co-treated with jinfukang] results in decreased expression of MIR939 mRNA (PMID 27392435)
- [Cisplatin co-treated with jinfukang] results in increased expression of MISP3 mRNA (PMID 27392435)
- [Cisplatin co-treated with jinfukang] results in decreased expression of MITF mRNA (PMID 27392435)
- [Cisplatin co-treated with jinfukang] results in decreased expression of MIX23 mRNA (PMID 27392435)
- [Cisplatin co-treated with jinfukang] results in decreased expression of MKI67IP mRNA (PMID 27392435)
- [Cisplatin co-treated with jinfukang] results in increased expression of MLF2 mRNA (PMID 27392435)
- [Cisplatin co-treated with jinfukang] results in increased expression of MLPH mRNA (PMID 27392435)
- [Cisplatin co-treated with jinfukang] results in increased expression of MLXIPL mRNA (PMID 27392435)
- [Cisplatin co-treated with jinfukang] results in increased expression of MMAB mRNA (PMID 27392435)
- [Cisplatin co-treated with jinfukang] results in increased expression of MMP15 mRNA (PMID 27392435)
- [Cisplatin co-treated with jinfukang] results in decreased expression of MMP2 mRNA (PMID 27392435)
- [Cisplatin co-treated with jinfukang] results in decreased expression of MMP24 mRNA (PMID 27392435)
- [Cisplatin co-treated with jinfukang] results in decreased expression of MMP25 mRNA (PMID 27392435)
- [Cisplatin co-treated with jinfukang] results in increased expression of MMP28 mRNA (PMID 27392435)
- [Cisplatin co-treated with jinfukang] results in decreased expression of MN1 mRNA (PMID 27392435)
- [Cisplatin co-treated with jinfukang] results in increased expression of MNX1 mRNA (PMID 27392435)
- [Cisplatin co-treated with jinfukang] results in increased expression of MNX1-AS1 mRNA (PMID 27392435)
- [Cisplatin co-treated with jinfukang] results in decreased expression of MOB3B mRNA (PMID 27392435)
- [Cisplatin co-treated with jinfukang] results in increased expression of MOB3C mRNA (PMID 27392435)
- [Cisplatin co-treated with jinfukang] results in increased expression of MOCOS mRNA (PMID 27392435)
- [Cisplatin co-treated with jinfukang] results in increased expression of MOCS2 mRNA (PMID 27392435)
- [Cisplatin co-treated with jinfukang] results in decreased expression of MORC2-AS1 mRNA (PMID 27392435)
- [Cisplatin co-treated with jinfukang] results in increased expression of MORC4 mRNA (PMID 27392435)
- [Cisplatin co-treated with jinfukang] results in increased expression of MORN4 mRNA (PMID 27392435)
- [Cisplatin co-treated with jinfukang] results in increased expression of MOSPD3 mRNA (PMID 27392435)
- [Cisplatin co-treated with jinfukang] results in increased expression of MOV10 mRNA (PMID 27392435)
- [Cisplatin co-treated with jinfukang] results in decreased expression of MOXD1 mRNA (PMID 27392435)
- [Cisplatin co-treated with jinfukang] results in decreased expression of MPDZ mRNA (PMID 27392435)
- [Cisplatin co-treated with jinfukang] results in increased expression of MPG mRNA (PMID 27392435)
- [Cisplatin co-treated with jinfukang] results in decreased expression of MPHOSPH6 mRNA (PMID 27392435)
- [Cisplatin co-treated with jinfukang] results in increased expression of MPI mRNA (PMID 27392435)
- [Cisplatin co-treated with jinfukang] results in decreased expression of MPIG6B mRNA (PMID 27392435)
- [Cisplatin co-treated with jinfukang] results in decreased expression of MPP1 mRNA (PMID 27392435)
- [Cisplatin co-treated with jinfukang] results in increased expression of MPPE1 mRNA (PMID 27392435)
- [Cisplatin co-treated with jinfukang] results in increased expression of MPST mRNA (PMID 27392435)
- [Cisplatin co-treated with jinfukang] results in increased expression of MPV17L2 mRNA (PMID 27392435)
- [Cisplatin co-treated with jinfukang] results in decreased expression of MPZL3 mRNA (PMID 27392435)
- [Cisplatin co-treated with jinfukang] results in increased expression of MR1 mRNA (PMID 27392435)
- [Cisplatin co-treated with jinfukang] results in increased expression of MRI1 mRNA (PMID 27392435)
- [Cisplatin co-treated with jinfukang] results in increased expression of MRM1 mRNA (PMID 27392435)
- [Cisplatin co-treated with jinfukang] results in increased expression of MRNIP mRNA (PMID 27392435)
- [Cisplatin co-treated with jinfukang] results in decreased expression of MRTFA mRNA (PMID 27392435)
- [Cisplatin co-treated with jinfukang] results in decreased expression of MSANTD3-TMEFF1 mRNA (PMID 27392435)
- [Cisplatin co-treated with jinfukang] results in decreased expression of MSI1 mRNA (PMID 27392435)
- [Cisplatin co-treated with jinfukang] results in decreased expression of MSRA mRNA (PMID 27392435)
- [Cisplatin co-treated with jinfukang] results in decreased expression of MSRB3 mRNA (PMID 27392435)
- [Cisplatin co-treated with jinfukang] results in increased expression of MST1P2 mRNA (PMID 27392435)
- [Cisplatin co-treated with jinfukang] results in increased expression of MT1F mRNA (PMID 27392435)
- [Cisplatin co-treated with jinfukang] results in increased expression of MT1X mRNA (PMID 27392435)
- [Cisplatin co-treated with jinfukang] results in increased expression of MTA2 mRNA (PMID 27392435)
- [Cisplatin co-treated with jinfukang] results in decreased expression of MTCL1 mRNA (PMID 27392435)
- [Cisplatin co-treated with jinfukang] results in increased expression of MTCL2 mRNA (PMID 27392435)
- [Cisplatin co-treated with jinfukang] results in decreased expression of MTCL3 mRNA (PMID 27392435)
- [Cisplatin co-treated with jinfukang] results in increased expression of MTIF3 mRNA (PMID 27392435)
- [Cisplatin co-treated with jinfukang] results in increased expression of MTMR4 mRNA (PMID 27392435)
- [Cisplatin co-treated with jinfukang] results in decreased expression of MTMR6 mRNA (PMID 27392435)
- [Cisplatin co-treated with jinfukang] results in increased expression of MTMR9LP mRNA (PMID 27392435)
- [Cisplatin co-treated with jinfukang] results in increased expression of MTNAP1 mRNA (PMID 27392435)
- [Cisplatin co-treated with jinfukang] results in increased expression of MTR mRNA (PMID 27392435)
- [Cisplatin co-treated with jinfukang] results in increased expression of MTURN mRNA (PMID 27392435)
